Type: synthetic organic

Targets:
- OX1 receptor [HCRTR1] (antagonist; pKi 6.0; human; PMID 31860301)
- OX1 receptor [HCRTR1] (antagonist; pKi 5.3; human; PMID 19542319)
- OX1 receptor [HCRTR1] (antagonist; pKi 6.1; human; PMID 19751316)
- OX2 receptor [HCRTR2] (antagonist, selective; pKi 8.4-9.2; human; 790–3500-fold selective pro-OX2; PMID 19751316, 19542319, 31860301)

Ligand: EMPA